Organism: Homarus americanus (American lobster)

Sub-pathway: pyruvate from D-glyceraldehyde 3-phosphate
Step 1 of 5: Glyceraldehyde-3-phosphate dehydrogenase, UniProt P00357, EC 1.2.1.12
  D-glyceraldehyde 3-phosphate + phosphate + NAD(+) = (2R)-3-phospho-glyceroyl phosphate + NADH + H(+) [RHEA:10300]
  Location: Cytoplasm

Pathway: glycolysis (carbohydrate degradation) in Homarus americanus (American lobster).
